Involvement of calcium in AD progression: A number of factors can increase the likelihood of an individual developing sporadic AD
Calcium in the initiation, progression and as an effector of Alzheimer’s disease pathology. Kim N Green. J Cell Mol Med. 2009 Sep;13(9a):2787-2799. PMC4498936, F1

Involvement of calcium in AD progression: A number of factors can increase the likelihood of an individual developing sporadic AD. These could include changes in age-related calcium handling which result in increased calcium fluxes. Such increases are associated with increased production of Aβ, and also with reductions in macroautophagy – a clearance pathway for intracellular aggregates. Many genetic polymorphisms have been identified which can increase the risk of developing AD, including several calcium related genes. Notably, environmental and lifestyle appear to offer both great protection and also risk to developing AD. Accumulation of Aβ is considered one of the primary steps in developing AD. Aβ can aggregate into oligomers and fibrils, which can themselves alter cellular calcium homeostasis leading to increased calcium influx into neurons, astrocytes, but also into specific compartments such as mitochondria and synapses. Elevation of calcium can lead to synaptic dysfunction, and subsequent cognitive deficits. Over time these synaptic dysfunctions could lead to synaptic loss, and eventually the neuronal loss that plagues the late stage AD brain. Aβ aggregates can also lead to τ phosphorylation, via reductions in the ubiquitin-proteasome system, increases in τ kinases and decreases in τ phosphatases. Increases in calcium influx have been associated with activation of τ kinases and may also contribute to the development of NFTs.
